Organism: Homo sapiens
Source: DisGeNet, disease

Members (6):
- CTLA4, IFNG, IL10, IL17A, MTHFR, UGT2B17

Category: Graft-vs-Host Disease